Biosynthesis of various plant secondary metabolites in Corynebacterium striatum
Subsystem of iCstrKCNa01FB23 (BioModels MODEL2304270005), a genome-scale metabolic model of Corynebacterium striatum. It holds 2 reactions and 3 genes.

1. Methionine adenosyltransferase, EC 2.5.1.6
   ATP + H2O + L-Methionine → S-Adenosyl-L-methionine + Phosphate + Diphosphate  (cytosol)
   Genes: WP_086891458

2. Tryptophan synthase (indoleglycerol phosphate), EC 4.2.1.20
   C'-(3-Indolyl)-glycerol 3-phosphate → Glyceraldehyde 3-phosphate + Indole  (cytosol)
   Genes: WP_086890491 or (WP_086890490 and WP_086890491)